class a rhodopsin aminergic acetylcholine muscarinic
Organism: Homo sapiens
Source: GPCRdb, functional category of intercellular communication
Parent category: receptor

Members (5):
- CHRM1, CHRM2, CHRM3, CHRM4, CHRM5